UDP-N-acetyl-alpha-D-glucosamine biosynthesis in Prochlorococcus marinus (strain MIT 9515)

Class: Nucleotide-sugar biosynthesis

Sub-pathway: N-acetyl-alpha-D-glucosamine 1-phosphate from alpha-D-glucosamine 6-phosphate (route II)
Step 2 of 2: Bifunctional protein GlmU, gene glmU (P9515_06761), UniProt A2BVS4, EC 2.7.7.23, 2.3.1.157
  alpha-D-glucosamine 1-phosphate + acetyl-CoA = N-acetyl-alpha-D-glucosamine 1-phosphate + CoA + H(+) [RHEA:13725]
  N-acetyl-alpha-D-glucosamine 1-phosphate + UTP + H(+) = UDP-N-acetyl-alpha-D-glucosamine + diphosphate [RHEA:13509]
  Cofactors: Mg(2+)
  Location: Cytoplasm
  Evidence for the pathway: by sequence model

Sub-pathway: UDP-N-acetyl-alpha-D-glucosamine from N-acetyl-alpha-D-glucosamine 1-phosphate
Step 1 of 1: Bifunctional protein GlmU, gene glmU (P9515_06761), UniProt A2BVS4, EC 2.7.7.23, 2.3.1.157
  alpha-D-glucosamine 1-phosphate + acetyl-CoA = N-acetyl-alpha-D-glucosamine 1-phosphate + CoA + H(+) [RHEA:13725]
  N-acetyl-alpha-D-glucosamine 1-phosphate + UTP + H(+) = UDP-N-acetyl-alpha-D-glucosamine + diphosphate [RHEA:13509]
  Cofactors: Mg(2+)
  Location: Cytoplasm
  Function: Catalyzes the last two sequential reactions in the de novo biosynthetic pathway for UDP-N-acetylglucosamine (UDP-GlcNAc). The C-terminal domain catalyzes the transfer of acetyl group from acetyl coenzyme A to glucosamine-1-phosphate (GlcN-1-P) to produce N-acetylglucosamine-1-phosphate (GlcNAc-1-P), which is converted into UDP-GlcNAc by the transfer of uridine 5-monophosphate (from uridine 5-triphosphate), a reaction catalyzed by the N-terminal domain.
  Evidence for the pathway: by sequence model
